KDR (kinase insert domain receptor (a type III receptor tyrosine kinase))
Signalling relations curated in SPIKE. Organism: Homo sapiens.

- Member of: RTKs (family)
- Upstream: PTPN2 inhibits (-) KDR by dephosphorylation [Lukosz 2009, PMID 19737086]
- Upstream: HHEX regulates (effect not stated) KDR by transcription regulation [Nakagawa 2003, PMID 12588764]
- Interacts with: FLT4 (Y2H) [PMID 17145710]; NRP1 (Y2H) [PMID 16763549, 17145710]; NCK1 (IP) [PMID 16966330]; SHC1 [PMID 11950700]; OPTN (IP) [PMID 17222790]; VEGFA [PMID 16763549]; CSF2RB [PMID 16007196]; CDH5 [PMID 11950700]; FYN (IP) [PMID 16966330]; GRB2 (IP) [PMID 16966330]